Peptidoglycan recycling in Yersinia pseudotuberculosis serotype O:1b (strain IP 31758)

Class: Cell wall biogenesis

Member: Anhydro-N-acetylmuramic acid kinase, gene anmK (YpsIP31758_1770), UniProt A7FHL7, EC 2.7.1.170
  1,6-anhydro-N-acetyl-beta-muramate + ATP + H2O = N-acetyl-D-muramate 6-phosphate + ADP + H(+) [RHEA:24952]
  Function: Catalyzes the specific phosphorylation of 1,6-anhydro-N-acetylmuramic acid (anhMurNAc) with the simultaneous cleavage of the 1,6-anhydro ring, generating MurNAc-6-P. Is required for the utilization of anhMurNAc either imported from the medium or derived from its own cell wall murein, and thus plays a role in cell wall recycling.
  Evidence for the pathway: by sequence model
Member: N-acetylmuramic acid 6-phosphate etherase, gene murQ (YpsIP31758_1143), UniProt A7FFU6, EC 4.2.1.126
  N-acetyl-D-muramate 6-phosphate + H2O = N-acetyl-D-glucosamine 6-phosphate + (R)-lactate [RHEA:26410]
  Evidence for the pathway: by sequence model
Member: N-acetyl-D-glucosamine kinase, gene nagK (YpsIP31758_1603), UniProt A7FH52, EC 2.7.1.59
  N-acetyl-D-glucosamine + ATP = N-acetyl-D-glucosamine 6-phosphate + ADP + H(+) [RHEA:17417]
  Evidence for the pathway: by sequence model
Member: Beta-hexosaminidase, gene nagZ (YpsIP31758_1592), UniProt A7FH41, EC 3.2.1.52
  Hydrolysis of terminal non-reducing N-acetyl-D-hexosamine residues in N-acetyl-beta-D-hexosaminides.
  Location: Cytoplasm
  Function: Plays a role in peptidoglycan recycling by cleaving the terminal beta-1,4-linked N-acetylglucosamine (GlcNAc) from peptide-linked peptidoglycan fragments, giving rise to free GlcNAc, anhydro-N-acetylmuramic acid and anhydro-N-acetylmuramic acid-linked peptides.
  Evidence for the pathway: by sequence model
